methylglyoxal reductase

Organism: Escherichia coli K-12

Subunits
2,5-diketo-D-gluconic acid reductase A (dkgA, UniProt Q46857), EC 1.1.1.274. Involved in oxidoreductase activity. Catalyzes the reduction of 2,5-diketo-D-gluconic acid (25DKG) to 2-keto-L-gulonic acid (2KLG). It is also capable of stereoselective -keto ester reductions on ethyl acetoacetate and other 2-substituted derivatives.
2,5-diketo-D-gluconic acid reductase B (dkgB, UniProt P30863), EC 1.1.1.346. Involved in oxidoreductase activity. Catalyzes the reduction of 2,5-diketo-D-gluconic acid (25DKG) to 2-keto-L-gulonic acid (2KLG).

Reactions catalysed
2,5-Diketo-D-gluconate + Hydrogen Ion + NADPH => NADP + 2-Keto-L-gluconate
Pyruvaldehyde + NADPH + Hydrogen Ion => (S)-lactaldehyde + NADP
Pyruvaldehyde + NADPH + Hydrogen Ion <=> Hydroxyacetone + NADP